Organism: Homo sapiens
Source: DisGeNet, disease

Members (7):
1. ESR1, HMGA2, INHBA, SFRP1, SMAD3, TSC2, WNT5B

Category: Uterine Fibroids